Caption: Schematic diagram of modified EVs crossing the BBB for treating brain diseases. αvβ3, α4β1on EVs recognize VCAM-1 and FN on BMECs, triggering adhesion. EVs then induce BMEC membrane invagination to form caveolae, which are internalized into caveosomes (dependent on caveolin-1 and dynamin GTPase) and finally released into the brain parenchyma via exocytosis. EVs subsequently bind to target cells via surface molecules and are internalized. For AD amelioration: EVs carry Aβ-degrading enzymes to reduce Aβ deposition, inhibit Tau phosphorylation via the AKT/GSK-3β pathway, regulate inflammatory factors (decrease TNF-α, IL-1β; increase IL-10), and suppress nitric oxide release from microglia. For TBI amelioration: EVs inhibit NLRP3 inflammasome and p38 MAPK pathway, reduce IL-1β/IL-18 release, suppress microglial polarization to M1 phenotype, and long-term improve cognitive and emotional functions post-TBI
Paper: Extracellular vesicles for targeted drug delivery: advances in surface modification strategies and therapeutic applications. Minghui Hu, et al. J Transl Med. 2025;23(NA). PMC12486671, F5
Pathway figure: Modified EVs crossing the BBB for treating brain diseases
